Receptor: TRPV2
Organism: Homo sapiens
Protein name: Transient receptor potential cation channel subfamily V member 2

Ligands in cell-cell communication lists:
- IGF1 (Insulin-like growth factor 1): listed by NicheNet v1, NicheNet v2
- Anandamide: listed by MetaLinksDB; metabolite activation; score 533